Phospholipid metabolism in Oceanobacillus iheyensis (strain DSM 14371 / CIP 107618 / JCM 11309 / KCTC 3954 / HTE831)

Class: Lipid metabolism

Member: Phosphate acyltransferase, gene plsX (OB1522), UniProt Q8ER09, EC 2.3.1.274
  a fatty acyl-[ACP] + phosphate = an acyl phosphate + holo-[ACP] [RHEA:42292]
  Location: Cytoplasm
  Evidence for the pathway: by sequence model
Member: Glycerol-3-phosphate acyltransferase 1, gene plsY1 (OB0563), UniProt P59249, EC 2.3.1.275
  an acyl phosphate + sn-glycerol 3-phosphate = a 1-acyl-sn-glycero-3-phosphate + phosphate [RHEA:34075]
  Location: Cell membrane; Multi-pass membrane protein
  Function: Catalyzes the transfer of an acyl group from acyl-phosphate (acyl-PO(4)) to glycerol-3-phosphate (G3P) to form lysophosphatidic acid (LPA). This enzyme utilizes acyl-phosphate as fatty acyl donor, but not acyl-CoA or acyl-ACP.
  Evidence for the pathway: by sequence model
Member: Glycerol-3-phosphate acyltransferase 2, gene plsY2 (OB1689), UniProt P59250, EC 2.3.1.275
  an acyl phosphate + sn-glycerol 3-phosphate = a 1-acyl-sn-glycero-3-phosphate + phosphate [RHEA:34075]
  Location: Cell membrane; Multi-pass membrane protein
  Evidence for the pathway: by sequence model
